Organism: Xanthomonas campestris pv. campestris str. ATCC 33913
Source: CollecTF

Activated targets (6):
- XCC1908: site GAACCCCGGCGCCGCGTT at NC_003902.1:2233456-2233473, Beta-gal reporter assay, Consensus search, Multiple sequence alignment (MSA), PMID 16111660
- XCC1915: site GATCCCCACTCCCGTGTC at NC_003902.1:2247490-2247507, Beta-gal reporter assay, Consensus search, Multiple sequence alignment (MSA), PMID 16111660
- XCC1920: site GGAAACCGGCGCGGTTTT at NC_003902.1:2251611-2251628, Beta-gal reporter assay, Consensus search, Multiple sequence alignment (MSA), PMID 16111660
- XCC1927: site GAAACCCGCCGCGGTTTC at NC_003902.1:2258635-2258652, Beta-gal reporter assay, Consensus search, Multiple sequence alignment (MSA), Site directed mutagenesis, PMID 16111660
- XCC1947: site GAAAACCGGCGCGGCTTT at NC_003902.1:2282409-2282426, Beta-gal reporter assay, Consensus search, Multiple sequence alignment (MSA), PMID 16111660
- XCC1952: site AAAGCCCGCTGCCCCGTC at NC_003902.1:2286966-2286983, Beta-gal reporter assay, Consensus search, Multiple sequence alignment (MSA), PMID 16111660

Regulon: FleQ regulon
Regulator gene: Q8P9D2
